Left side:
- L-tryptophyl-5'-AMP [L-tryptophyl-AMP(1−)]: CHEBI:144939; formula C21H23N7O8P, charge -1; SMILES Nc1ncnc2c1ncn2[C@@H]1O[C@H](COP(=O)([O-])OC(=O)[C@@H](N)Cc2c[nH]c3ccccc23)[C@@H](O)[C@H]1O
- holo-[peptidyl-carrier protein]: GENERIC:11480; reactive part O-(pantetheine-4'-phosphoryl)-L-serine residue (CHEBI:64479)
Right side:
- L-tryptophyl-[peptidyl-carrier protein]: GENERIC:15937; reactive part O-[S-(L-tryptophyl)pantetheine-4'-phosphoryl]-L-serine residue (CHEBI:144956)
- AMP [adenosine 5'-monophosphate(2−)]: CHEBI:456215; formula C10H12N5O7P, charge -2; SMILES Nc1ncnc2c1ncn2[C@@H]1O[C@H](COP(=O)([O-])[O-])[C@@H](O)[C@H]1O
Reaction SMILES (left to right): NC1=NC=NC2=C1N=CN2[C@@H]1O[C@H](COP(=O)([O-])OC(=O)[C@@H](N)CC2=CNC3=C2C=CC=C3)[C@@H](O)[C@H]1O.*N[C@@H](COP(=O)([O-])OCC(C)(C)[C@@H](O)C(=O)NCCC(=O)NCCS)C(*)=O>>*N[C@@H](COP(=O)([O-])OCC(C)(C)[C@@H](O)C(=O)NCCC(=O)NCCSC(=O)[C@@H]([NH3+])CC1=CNC2=C1C=CC=C2)C(*)=O.NC1=NC=NC2=C1N=CN2[C@@H]1O[C@H](COP(=O)([O-])[O-])[C@@H](O)[C@H]1O
Status: approved, chemically balanced.

Literature: PMID:23437232

These participants make up RHEA:61796: L-tryptophyl-5'-AMP + holo-[peptidyl-carrier protein] = L-tryptophyl-[peptidyl-carrier protein] + AMP
Cross-references: MetaCyc RXN-19476; KEGG R12783
Comment: RHEA:61796 part of RHEA:61788
